Cytidine Diphosphate Choline
Rattus norvegicus, Comparative Toxicogenomics Database, MeSH D003566

Cytidine Diphosphate Choline results in decreased expression of mRNA:
- Icam1 (PMID 16193989)

Cytidine Diphosphate Choline results in increased expression of protein:
- Sirt1 (PMID 23600725)

Interactions in context:
- Cytidine Diphosphate Choline results in increased expression of and results in increased activity of SIRT1 protein (PMID 23600725)

Effects on cell and tissue processes:
- Cytidine Diphosphate Choline results in decreased apoptotic process, in Cerebellum, Neurons (PMID 12663935)
- Cytidine Diphosphate Choline results in decreased membrane lipid catabolic process, in Spinal Cord (PMID 16257217)
